Regulated entity: DBP
Type: protein
Organism: Homo sapiens
Identifier: Q10586
Protein name: D site-binding protein

Curated causal relations that act on it:
1. CLOCK/BMAL1 (complex: ARNTL, CLOCK) increases the expression of DBP by transcriptional regulation.
  Evidence (PMID 30100984; Mus musculus, liver): The albumin D-box binding protein (DBP) is a member of the PAR bZip (proline and acidic amino acid-rich basic leucine zipper) transcription factor family and functions as important regulator of circadian core and output gene expression. Gene expression of DBP itself is under the control of E-box-dependent binding by the Bmal1-Clock heterodimer and CRE-dependent binding by the cAMP responsive element binding protein (CREB).